Organism: Streptococcus pyogenes serotype M2 (strain MGAS10270)

Member: Glycerol-3-phosphate dehydrogenase [NAD(P)+], gene gpsA (MGAS10270_Spy0193), UniProt Q1JIR5, EC 1.1.1.94
  dihydroxyacetone phosphate + NADH + H(+) => sn-glycerol 3-phosphate + NAD(+) [RHEA:11092]
  dihydroxyacetone phosphate + NADPH + H(+) => sn-glycerol 3-phosphate + NADP(+) [RHEA:11096]
  Location: Cytoplasm
  Evidence for the pathway: by sequence model

Pathway: glycerophospholipid metabolism (membrane lipid metabolism) in Streptococcus pyogenes serotype M2 (strain MGAS10270).
